Paper: PMC13273936
Pathway figure: Bandgap-engineered Fe-doped LaCoO3 perovskites for solar-driven photocatalytic degradation of crystal violet
